Pathway figure: Sesterterpene ophiobolin biosynthesis involving multiple gene clusters in Aspergillus ustus
Paper: Sesterterpene ophiobolin biosynthesis involving multiple gene clusters in Aspergillus ustus. Hangzhen Chai, et al. Sci Rep. 2016;6:27181. PMC4895135, F1

Caption: Au8003 is the enzyme responsible for chain elongation from DMAPP and IPP to GFPP, as well as cyclization from GFPP to the end product ophiobolin (1). Production of ophiobolin is also connected with four other pathways via intermediates of DMAPP, IPP, FPP, GGPP, and GFPP. The enzymes Au6298, Au13192 and Au11565 could catalyze chain length elongation from DMAPP and IPP to the end products FPP, GGPP and GFPP, respectively. FPP could be used for drimane (2) synthesis by drimane synthetase or for HexPP synthesis by Au3446, which may then be used to synthesize ergosterol (4). GGPP produced by Au13192 (with the silent TC domain) is an important precursor for ophiobolin (1) production, but it can also produce veridiene (3) in vitro. GGPP or GFPP produced by Au11565 and Au3446 are also substrates for ophiobolin production.
